Electron transfer flavoprotein-ubiquinone oxidoreductase, mitochondrial (gene ETFDH, UniProt Q2KIG0, BMDBP00344)

Organism: Bos taurus
Type: enzyme
EC: 1.5.5.1
General function: Energy production and conversion
Specific function: Accepts electrons from ETF and reduces ubiquinone.

Associated metabolites
Iron; Ubiquinol; FAD; QH2; Ubiquinone; Ubiquinol-6